Possible Homo sapiens genes, matched automatically to the figure's text: TRADD, ECSIT, MTOR, CFB, HP, HRG, PLAA, C2

Caption: The most significantly modulated pathway in medaka skin was the acute phase signaling pathway (IPA z-score 3.2) leading to an increase in the inflammation response; other pathways that play a role in the inflammation response such as IL-6 (boxed in yellow), ILK signaling (light blue), PPAR signaling (pink) and the Vitamin C pathway (dark blue) are also found within the acute phase signaling pathway. Genes up-modulated are represented in red; down modulated are in green (Fold Change see ).
Paper: The Transcriptional Response of Skin to Fluorescent Light Exposure in Viviparous (Xiphophorus) and Oviparous (Danio, Oryzias) Fishes. Mikki Boswell, et al. Comp Biochem Physiol C Toxicol Pharmacol. ;208:77-86. PMC5889750, F6
Pathway figure: Acute phase signaling pathway in fish
